Regulon: lldR regulon
Species: Escherichia coli str. K-12 substr. MG1655
Database: Abasy Atlas
Regulator gene: b3604, DNA-binding transcriptional dual regulator LldR

Targets with both effects (3):
- lldP (b3603), (R)-lactate / (S)-lactate / glycolate:H+ symporter LldP: strong evidence
- lldR (b3604), LldR transcriptional repressor: strong evidence
- lldD (b3605), L-lactate dehydrogenase: strong evidence
